Sulfide Oxidation Evidences the Immediate Cellular Response to a Decrease in the Mitochondrial ATP/O2 Ratio
Sulfide Oxidation Evidences the Immediate Cellular Response to a Decrease in the Mitochondrial ATP/O2 Ratio. Frédéric Bouillaud. Biomolecules. 2022 Mar;12(3):361. PMC8944965, F6

O2/sulfide ratio and ATP/O2 ratio. (Left) sulfide oxidation pathway SQR releases S0 that can be further oxidized by a dioxygenase (DiOx) presumably ETHE1, the resulting molecule H2SO3 (sulfite) could be subject to the addition of another S0 atom (from a second SQR reaction) by a sulfur transferase (TST), presumably rhodanese, to form thiosulfate (H2S2O3) or to further oxidation into sulfate (H2SO4) by sulfite oxidase (SuOx) that yields an electron to complex IV of the respiratory chain. When thiosulfate or sulfite are the final products, ATP production results from electron transfer from quinone to oxygen, hence 1.6 ATP per H2S engaged in the oxidation pathway. Thiosulfate formation consumes two sulfide and oxygen molecules, hence 3.2 ATP/2O2. If sulfite is the final product, one sulfide and 1.5 oxygen molecules are used, hence 1.6 ATP/1.5O2. When sulfate is the final product, sulfite oxidation with electron transfer from cytochrome-c to oxygen results in 1.1 ATP per sulfite, hence per H2S engaged in the oxidation pathway. The sum is therefore 2.7 ATP (1.6 + 1.1) and two oxygen molecules, hence 2.7 ATP/2 O2. (Right) resulting O2/H2S and ATP/O2 ratios for the different sulfide oxidation products. The graphics show the relative contribution of respiratory chain (empty) and sulfur oxidation (gray) to oxygen consumption.

Text mining of the figure suggests these Mus musculus genes: H2-S, Tst, H20, Suox
